iAM_Pf480: Tyrosine, Tryptophan, and Phenylalanine Metabolism
Organism: Plasmodium falciparum 3D7
10 reactions and 4 genes.
The model file names no subsystems; reactions are grouped by the subsystem or pathway that their identifiers have in BiGG, VMH, KEGG or MetaCyc, so a group may be only a fragment of its pathway.

1. 3-deoxy-D-arabino-heptulosonate 7-phosphate synthetase, EC 2.5.1.54
   D-Erythrose 4-phosphate + H2O + Phosphoenolpyruvate → 2-Dehydro-3-deoxy-D-arabino-heptonate 7-phosphate + Phosphate  (cytosol)
   Rhea 14718, 14719; KEGG R01826; MetaNetX MNXR97218

2. 3-dehydroquinate synthase, EC 4.2.3.4
   2-Dehydro-3-deoxy-D-arabino-heptonate 7-phosphate → 3-Dehydroquinate + Phosphate  (cytosol)
   Rhea 21968, 21970; KEGG R03083; MetaNetX MNXR97447

3. 3-dehydroquinate dehydratase, irreversible, EC 4.2.1.10
   3-Dehydroquinate ⇌ 3-Dehydroshikimate + H2O  (cytosol)
   Rhea 21099, 21097; KEGG R03084; MetaNetX MNXR97449

4. Shikimate dehydrogenase, EC 1.1.1.25, 1.1.1.282
   3-Dehydroshikimate + H+ + NADPH ⇌ NADP+ + Shikimate  (cytosol)
   Rhea 17739, 17738; KEGG R02413; MetaNetX MNXR104378

5. Shikimate kinase, EC 2.7.1.71
   ATP + Shikimate → ADP + H+ + Shikimate 5-phosphate  (cytosol)
   Genes: PF3D7_0206300
   Rhea 13121, 13122; KEGG R02412; MetaNetX MNXR104379

6. 3-phosphoshikimate 1-carboxyvinyltransferase, EC 2.5.1.19
   Phosphoenolpyruvate + Shikimate 5-phosphate ⇌ 5-O-(1-Carboxyvinyl)-3-phosphoshikimate + Phosphate  (cytosol)
   Genes: PF3D7_0206300
   Rhea 21259, 21257; KEGG R03460; MetaNetX MNXR103226

7. Chorismate synthase, EC 4.2.3.5
   5-O-(1-Carboxyvinyl)-3-phosphoshikimate → Chorismate + Phosphate  (cytosol)
   Genes: PF3D7_0623000
   Rhea 21020, 21023; KEGG R01714; MetaNetX MNXR96709

8. Anthranilate synthase, EC 4.1.3.27
   Chorismate + L-Glutamine → Anthranilate + L-Glutamate + H+ + Pyruvate  (cytosol)
   Genes: AMR1
   Rhea 21734, 21733; KEGG R00986; MetaNetX MNXR95843

9. Phenylalanine transaminase, EC 2.6.1.57, 2.6.1.5, 2.6.1.9, 2.6.1.1
   2-Oxoglutarate + L-Phenylalanine ⇌ L-Glutamate + Phenylpyruvate  (cytosol)
   Genes: AspAT
   Rhea 25153, 25155; KEGG R00694; MetaNetX MNXR126234

10. Tyrosine transaminase, EC 2.6.1.57, 2.6.1.5, 2.6.1.9, 2.6.1.1
   2-Oxoglutarate + L-Tyrosine ⇌ 3-(4-Hydroxyphenyl)pyruvate + L-Glutamate  (cytosol)
   Genes: AspAT
   Rhea 15094, 15096; KEGG R00734; MetaNetX MNXR105000

Genes: AMR1, PF3D7_0623000, AspAT, PF3D7_0206300